A human disease entry

[Pathogens]
  Shigella flexneri
  Shigella sonnei
  Shigella boydii
  Shigella dysenteriae
  shiga toxin
  enterotoxin ShET-1

[Networks]
  Shigella (nt06182)
  TNF signaling (nt06516)
  TLR signaling (nt06517)
  CGAS-STING signaling (nt06520)
  NLR signaling (nt06521)
  Apoptosis (nt06524)
  Autophagy (nt06532)

[Drugs]
  Co-Trimoxazole

Name of this disease: Shigellosis
KEGG disease H00299
Also called: Bacillary dysentery
Category: Bacterial infectious disease

Shigellosis (bacillary dysentery) is a foodborne enterobacterial infection caused by Shigella species. There are four subgroups of Shigella: S. dysenteriae, S. flexneri, S. boydii, and S. sonnei. Of these, S. flexneri is the most frequently observed worldwide, and S. dysenteriae causes severe disease with the highest fatality rate. Transmission usually occurs via contaminated food and water or through person-to-person contact.

[Disease pathway maps]
  Shigellosis (hsa05131)

[Classification]
  Human diseases in ICD-11 classification > 01 Certain infectious or parasitic diseases > Gastroenteritis or colitis of infectious origin > Bacterial intestinal infections > 1A02  Intestinal infections due to Shigella
  Pathway-based classification of diseases > Signal transduction > nt06516  TNF signaling
  Pathway-based classification of diseases > Cellular processes > nt06532  Autophagy
  Pathway-based classification of diseases > Cellular processes > nt06524  Apoptosis
  Pathway-based classification of diseases > Immune system > nt06517  TLR signaling
  Pathway-based classification of diseases > Immune system > nt06521  NLR signaling
  Pathway-based classification of diseases > Immune system > nt06520  CGAS-STING signaling
  Genome-based classification of infectious diseases > Bacterial infections > Infections caused by enterobacteria
  Infectious diseases by law in Japan [br08406.html]
  Specified pathogens by law in Japan [br08416.html]

[Cross-references]
  ICD-11: 1A02
  MeSH: D004405
  MedlinePlus: 000295

[References]
  Kweon MN. Shigellosis: the current status of vaccine development. Curr Opin Infect Dis 21:313-8 (2008) doi:10.1097/QCO.0b013e3282f88b92
  Warren BR et al. Shigella as a foodborne pathogen and current methods for detection in food. Crit Rev Food Sci Nutr 46:551-67 (2006) doi:10.1080/10408390500295458
  Niyogi SK. Shigellosis. J Microbiol 43:133-43 (2005)
